A biochemical reaction

## Equation
n Nucleoside triphosphate <=> 5'-Triphospho-[mRNA](n) + (n-1) Diphosphate

## Compounds
  Diphosphate (C00013, H4P2O7)
  Nucleoside triphosphate (C00201, C5H12O13P3R)
  5'-Triphospho-[mRNA] (C20864, C10H20O19P4R(R1)(C5H8O6PR)n)

## Substrate-product pairs
  Nucleoside triphosphate / 5'-Triphospho-[mRNA] (RC00078)

This reaction is nucleoside-triphosphate:nucleoside-triphosphate nucleotidyltransferase (DNA-directed).
KEGG reaction R10813

## Enzymes
  DNA-directed RNA polymerase (EC 2.7.7.6)
